Olfr809 (MGI:MGI:3030643)
GO-CAM causal activity model. Organism: Mus musculus.

Annotated activities:
- Or6c76 acts causally upstream of or within G protein-coupled receptor signaling pathway [PMID 14611657]
- Or6c76 acts causally upstream of or within sensory perception of smell [PMID 14611657]
- Or6c76 has olfactory receptor activity [PMID 14611657]
Other statements:
- Or6c76 (located in membrane) [PMID 14611657]